SMAD7: innate immunity interactions
Curated in InnateDB. Organism: Homo sapiens.

- Complex of 4 interactors (physical association; ACVR1B rna). anti tag coimmunoprecipitation, kidney cell line, PMID 16720724
- FKBP1A interacts with SMAD7 (physical association). anti tag coimmunoprecipitation, kidney cell line, PMID 16720724; pull down, kidney cell line, PMID 16720724; affinity chromatography technology, PMID 16720724; two hybrid, PMID 16720724
- ITCH interacts with SMAD7 (physical association). coimmunoprecipitation, kidney cell line, PMID 15946939; anti tag coimmunoprecipitation, kidney cell line, PMID 15946939; affinity chromatography technology, PMID 15946939; affinity chromatography technology, PMID 22773947
- PRMT5 interacts with SMAD7 (physical association; SMAD7 dna). chromatin immunoprecipitation assay, epithelial cell, cervical cancer cell line, PMID 19032343
- SMAD7 interacts with ACVR1B (physical association; ACVR1B rna). pull down, kidney cell line, PMID 16720724; affinity chromatography technology, PMID 16720724; affinity chromatography technology, PMID 12023024; affinity chromatography technology, PMID 20663871; anti tag coimmunoprecipitation, PMID 16720724
- SMAD7 interacts with EGR1 (physical association; SMAD7 dna). chromatin immunoprecipitation assay, lymphocyte, chronic myeloid leukemia cell line, PMID 20690147
- SMAD7 interacts with HDAC1 (physical association; SMAD7 dna). chromatin immunoprecipitation assay, gastric adenocarcinoma cell line, PMID 19049980
- SMAD7 interacts with HDAC3 (physical association; SMAD7 dna). chromatin immunoprecipitation assay, epithelial cell, cervical cancer cell line, PMID 19032343
- SMAD7 interacts with MAPK14 (physical association). anti tag coimmunoprecipitation, fibroblast, kidney, PMID 12589052; coimmunoprecipitation, epithelial cell, prostate adenocarcinoma cell, PMID 12589052; affinity chromatography technology, PMID 12589052; affinity chromatography technology, PMID 17172861
- SMAD7 interacts with SERPINE1 (physical association; SMAD7 dna, SERPINE1 dna). chromatin immunoprecipitation assay, epithelial cell, hepatoma cell, PMID 17438144
- SMAD7 interacts with SKI (physical association; SMAD7 dna). chromatin immunoprecipitation assay, epithelial cell, cervical cancer cell line, PMID 19032343
- SMAD7 interacts with SMAD3 (physical association; SMAD7 dna). unspecified method, PMID 15579469; chromatin immunoprecipitation assay, epithelial cell of lung, lung adenocarcinoma cell line, PMID 21625455
- SMAD7 interacts with SMAD4 (physical association; SMAD7 dna). unspecified method, PMID 15579469; chromatin immunoprecipitation assay, epithelial cell, cervical cancer cell line, PMID 19032343
- SMAD7 interacts with SMURF1 (physical association). anti tag coimmunoprecipitation, kidney cell line, PMID 16720724; affinity chromatography technology, PMID 16720724; affinity chromatography technology, PMID 15221015; affinity chromatography technology, PMID 14722617; affinity chromatography technology, PMID 11278251; affinity chromatography technology, PMID 22773947; affinity chromatography technology, PMID 12151385; affinity chromatography technology, PMID 12519765; affinity chromatography technology, PMID 23959799
- SMAD7 interacts with STAMBPL1 (physical association; SMAD7 dna). anti tag coimmunoprecipitation, epithelial cell, embryonic fibroblast cell line, PMID 14728725
- SMAD7 interacts with TBL1XR1 (physical association; SMAD7 dna). chromatin immunoprecipitation assay, epithelial cell, cervical cancer cell line, PMID 19032343
- SMAD7 physically interacts with CTNNB1 (physical interaction). coimmunoprecipitation, epithelial cell, prostate adenocarcinoma cell, PMID 15684397
- SMAD7 physically interacts with LEF1 (physical interaction). coimmunoprecipitation, epithelial cell, prostate adenocarcinoma cell, PMID 15684397
- SMAD7 physically interacts with MAP3K7 (physical interaction). anti tag coimmunoprecipitation, fibroblast, kidney, PMID 12589052; coimmunoprecipitation, epithelial cell, prostate adenocarcinoma cell, PMID 12589052
- SMAD7 physically interacts with TAB1 (physical interaction). anti tag coimmunoprecipitation, kidney cell line, PMID 11737269; coimmunoprecipitation, epithelial cell, embryonic kidney cell line, PMID 11737269
- SMAD7 physically interacts with TAB2 (physical interaction). anti tag coimmunoprecipitation, kidney cell line, PMID 17384642; two hybrid, PMID 17384642; coimmunoprecipitation, epithelial cell, breast adenocarcinoma cell line, PMID 17384642
- SMAD7 physically interacts with TAB3 (physical interaction). coimmunoprecipitation, kidney cell line, PMID 17384642